Text mining of the figure suggests these Homo sapiens genes: CS

Caption: The DasR/GlnR-mediated network of GlcNAc degradation and acetate assimilation in S. erythraea. The blue lines indicate transcriptional regulation; arrows indicate the positive control; dots are indicative of the negative control. The black solid lines with arrows indicate the metabolic pathway. The black dashed lines with dots indicate negative effect of metabolites on regulators. The GlnR box indicates a GlnR-binding motif.
Paper: GntR Family Regulator DasR Controls Acetate Assimilation by Directly Repressing the acsA Gene in Saccharopolyspora erythraea. Di You, et al. J Bacteriol. 2018 Jul 1;200(13):e00685-17. PMC5996686, FIG 6
Pathway figure: The DasR/GlnR-mediated network of GlcNAc degradation and acetate assimilation in S
